Enzyme: thyroxine 5'-deiodinase
EC 1.21.99.4
Class: Oxidoreductases > Catalysing the reaction X-H + Y-H = X-Y > With unknown physiological acceptors
Systematic name: 3,3',5-triiodo-L-thyronine,iodide:acceptor oxidoreductase (iodinating)
Also called: diiodothyronine 5'-deiodinase [ambiguous]; iodothyronine 5'-deiodinase; iodothyronine outer ring monodeiodinase; type I iodothyronine deiodinase; type II iodothyronine deiodinase; thyroxine 5-deiodinase [misleading]; L-thyroxine iodohydrolase (reducing)

[Reaction]
3,3',5-triiodo-L-thyronine + iodide + acceptor + H+ = L-thyroxine + reduced acceptor

[Reactions in KEGG]
Thyroxine + Reduced acceptor <=> Triiodothyronine + Iodide + Acceptor + H+ (R03734)

[Substrates]
3,3',5-triiodo-L-thyronine; iodide; acceptor; H+

[Products]
L-thyroxine; reduced acceptor

[Comment]
The enzyme activity has only been demonstrated in the direction of 5'-deiodination, which renders the thyroid hormone more active. The enzyme consists of type I and type II enzymes, both containing selenocysteine, but with different kinetics. For the type I enzyme the first reaction is a reductive deiodination converting the -Se-H group of the enzyme into an -Se-I group; the reductant then reconverts this into -Se-H, releasing iodide.

[Orthologs]
type II thyroxine 5'-deiodinase (DIO2, K17904): human DIO2
type I thyroxine 5'-deiodinase (DIO1, K01562): human DIO1

[History]
EC 1.21.99.4 created 1984 as EC 3.8.1.4, transferred 2003 to EC 1.97.1.10, transferred 2015 to EC 1.21.99.4

[References]
Chopra IJ and Chua Teco GN. Characteristics of inner ring (3 or 5) monodeiodination of 3,5-diiodothyronine in rat liver: evidence suggesting marked similarities of inner and outer ring deiodinases for iodothyronines. Endocrinology 110:89-97 (1982) PMID:7053997
Goswami A et al. Inhibition by coumadin anticoagulants of enzymatic outer ring monodeiodination of iodothyronines. Biochem Biophys Res Commun 104:1231-8 (1982) PMID:6176242
Smallridge RC et al. 3',5'-diiodothyronine to 3'-monoiodothyronine conversion in the fed and fasted rat: enzyme characteristics and evidence for two distinct 5'-deiodinases. Endocrinology 108:2336-45 (1981) PMID:7227308
Kohrle J. Iodothyronine deiodinases. Methods Enzymol 347:125-67 (2002) PMID:11898402
